Organism: Influenza A virus (A/Korea/426/1968(H2N2))
EC: 3.2.1.18
Specific function: Catalyzes the removal of terminal sialic acid residues from viral and cellular glycoconjugates. Cleaves off the terminal sialic acids on the glycosylated HA during virus budding to facilitate virus release. Additionally helps virus spread through the circulation by further removing sialic acids from the cell surface. These cleavages prevent self-aggregation and ensure the efficient spread of the progeny virus from cell to cell. Otherwise, infection would be limited to one round of replication. Described as a receptor-destroying enzyme because it cleaves a terminal sialic acid from the cellular receptors. May facilitate viral invasion of the upper airways by cleaving the sialic acid moieties on the mucin of the airway epithelial cells. Likely to plays a role in the budding process through its association with lipid rafts during intracellular transport. May additionally display a raft-association independent effect on budding. Plays a role in the determination of host range restriction on replication and virulence. Sialidase activity in late endosome/lysosome traffic seems to enhance virus replication.
Domains: Neur (PF00064)

## Gene Ontology
Biological process: carbohydrate metabolic process; viral budding from plasma membrane
Cellular component: integral to membrane; host cell plasma membrane; virion membrane
Molecular function: metal ion binding; exo-alpha-(2->3)-sialidase activity; exo-alpha-(2->6)-sialidase activity; exo-alpha-(2->8)-sialidase activity

## References
PMID 15380362, PMID 16192481, PMID 15567494, PMID 15744059

Protein: Neuraminidase (gene NA, UniProt Q6XUA7, HMDBP14250)